Enzyme: vetispiradiene synthase
EC 4.2.3.21
Class: Lyases > Carbon-oxygen lyases > Acting on phosphates
Systematic name: (2E,6E)-farnesyl-diphosphate diphosphate-lyase (cyclizing, vetispiradiene-forming)
Also called: vetispiradiene-forming farnesyl pyrophosphate cyclase; pemnaspirodiene synthase; HVS; vetispiradiene cyclase

[Reaction]
  (2E,6E)-farnesyl diphosphate = vetispiradiene + diphosphate

[Reactions in KEGG]
  trans,trans-Farnesyl diphosphate <=> Vetispiradiene + Diphosphate (R06523)

[Substrates]
  (2E,6E)-farnesyl diphosphate

[Products]
  vetispiradiene; diphosphate

[Pathways]
  Sesquiterpenoid and triterpenoid biosynthesis (map00909)
  Biosynthesis of secondary metabolites (map01110)

[Comment]
  The initial internal cyclization produces the monocyclic intermediate germacrene A.

[Orthologs]
  vetispiradiene synthase (HVS, K14182)

[History]
  EC 4.2.3.21 created 2004, modified 2011

[References]
  Back K and Chappell J. Cloning and bacterial expression of a sesquiterpene cyclase from Hyoscyamus muticus and its molecular comparison to related terpene cyclases. J Biol Chem 270:7375-81 (1995) PMID:7706281
  Keller H et al. Sesquiterpene cyclase is not a determining factor for elicitor- and pathogen-induced capsidiol accumulation in tobacco. Planta 205:467-476 (1998)
  Mathis JR et al. Pre-steady-state study of recombinant sesquiterpene cyclases. Biochemistry 36:8340-8 (1997) PMID:9204881
  Yoshioka H et al. cDNA cloning of sesquiterpene cyclase and squalene synthase, and expression of the genes in potato tuber infected with Phytophthora infestans. Plant Cell Physiol 40:993-8 (1999) PMID:10588069
  Martin VJ et al. The in vivo synthesis of plant sesquiterpenes by Escherichia coli. Biotechnol Bioeng 75:497-503 (2001) PMID:11745124
